propetamphos
Homo sapiens, Comparative Toxicogenomics Database, MeSH C035967

Propetamphos metabolite affects the activity of protein:
- TP53 (PMID 35435491)
